Relations of Homo sapiens INS-IGF2 in Comparative Toxicogenomics Database, through Pathway Commons

INS-IGF2 is affected by benzo[a]pyrene [PMID 27901495]; crocidolite asbestos [PMID 29553831]; triclosan [PMID 30510588].